One lipid class (a kind of Monoacylglycero-3-phosphoglycerol), from SwissLipids.
SMILES: OCC(O)COP([O-])(=O)OCC(CO)OC([*])=O

This is 2-acylglycero-3-phospho-(1'-glycerol).